Curated chemical-gene interactions, Comparative Toxicogenomics Database (part 1 of 2)
Organism: Homo sapiens

The compound results in increased expression of mRNA:
- ABCA12, ABHD18, AOC1, ACADS, ACADVL, ACBD3, ACER3, ACKR5, ACOT13, ACOT9, ACRV1, ACTA2, ACTR10, ACTR1A, ACTR1B, ACTRT1, ACVRL1, ACY3, ACYP2, ADA, ADAM17, ADAM18, ADAM23, ADAM30, ADAM9, ADAMTS17, ADCY10, ADGRG4, ADM2, ADPRM, ADRA2A, ADSS1, AFG3L2, AGAP2, AGFG1, AGPAT3, AGPS, AGRN, AHCYL2, AHNAK, AKAP10, AKIRIN2, AKR1A1, AKT1, ALDH1A3, ALDH2, ALDH6A1, ALDOA, ALDOC, ALG13, ALPG, ALPI, AMD1, AMOT, AMPD3, ANAPC7, ANG, ANGEL1, ANKRD13B, ANKRD37, ANKRD40, ANKRD49, ANXA5, AP1M2, AP2M1, AP3S1, APBA3, APIP, APLP1, APLP2, APPL1, APRT, AQP1, AQP12A, AQP7, ARAP1, ARF5, ARFGAP2, ARHGAP19, ARHGAP35, ARHGDIG, ARHGEF17, ARID3A, ARID5A, ARID5B, ARIH1, ARL6IP4, ARMC10, ARMC6, ARNT, ARX, ASB16, ASH1L, ASIC4, ASNS, ASPDH, ATF2, ATF7IP, ATL2, ATP1A1, ATP1A3, ATP1B1, ATP1B2, ATP2A2, ATP2B4, ATP5F1C, ATP5MG, ATP6V1H, ATXN7L2, AUH, AVPR2, AWAT2, B3GLCT, B3GNT8, BACC1, BAG6, BAIAP2L1, BARX2, BBC3, BCAS4, BCAT2, BCKDHA, BCL2L1, BCL9, BCO2, BCORL1, BCS1L, BECN1, BEST3, BHLHE40, BICRA, BIN1, BOK, BPIFA4P, BRD4, BRINP2, BRIX1, BRSK1, BSG, BSPRY, BTG1, BTG2, BTG3, BTLA, C11orf42, C11orf52, C16orf86, C19orf47, C1orf115, C1orf122 (PMID 22378314)
- C1QL1, C1QL2, C1QL4, FAM194C, C6orf15, C8orf48, CA4, CA5B, CACNA1B, CALML4, CALU, CAMK1G, CAMK2G, CAMKMT, CAMTA2, CAPN6, CAPRIN1, CARD10, CARD19, CARM1, CARNMT1, CASK, CASZ1, CAV1, CBLL1, CBX4, CBX5, CCDC17, CCDC183, CCDC197, CCDC33, CCDC60, CCDC63, CCDC74B, CCDC85B, CCL26, CCL7, CCL8, CCNA1, CCNA2, CCT8L2, CD72, CD9, CD99L2, CDC14B, CDC26, CDC27, CDC42, CDC42EP1, CDCA8, CDH9, CDKN1C, CDKN3, CDR2L, CEACAM4, CEBPB, CELF1, CES5A, CETN1, CFAP45, CFAP57, CFDP1, CFI, CFL2, CGB5, CGNL1, CHCHD10, CHIC2, CHIT1, CHPF, CHPF2, CHPT1, CHRD, CHRNA2, CHRNB3, CHRNE, CHST1, CHST3, CHTF8, CIC, CIMAP1D, CKAP5, CLASP2, CLCF1, CLCN1, CLDND2, CLEC11A, CLK3, CLN3, CLSTN3, CLYBL, CMIP, CMTM7, CMTM8, CNFN, CNOT3, CNOT9, CNTFR, CNTN1, COL1A1, COL4A2, COL5A1, COL6A1, COL6A2, COL8A2, COLGALT1, COPB1, COPB2, COPZ1, COQ4, COQ8A, CORO1A, CORO2A, COX15, COX17, COX6B2, COX8C, CPEB1, CPEB3, CPLX1, CPLX3, CPNE1, CPSF7, CPTP, CRABP1, CRACR2B, CRAT, CRB2, CREB3L2, CREBL2, CREG1, CREG2, CRHR2, CRIP2, CRISP2, CRISPLD2, CRLS1, CRY2, CRYL1, CRYZL1, CSAG3, CSDE1, CSGALNACT2, CSK, CSNK1D, CSNK2A2, CSNK2B, CSRNP1, CSTF3, CTBS (PMID 22378314)
- CTDNEP1, CTNNAL1, CTNNBL1, CTRB2, CTSB, CTSW, CWC15, CXCL1, CXCL3, CYB561D1, CYBRD1, CYP27A1, CYP2J2, CYP4A11, CYP8B1, CYSTM1, DCAF10, DCAF5, DCN, DDIT4, DDR1, DDR2, DDX41, DEDD, DENND1C, DET1, DIAPH1, DIAPH3, DIRAS2, DLG2, DLG4, DLG5, DLGAP4, DLK1, DLST, DLX2, DMRT1, DMRTC1, DMTN, DNAJA2, DNAJC24, DNASE2, DNPEP, DNPH1, DOC2A, DOCK5, DOCK6, DOK4, DRD3, DSC1, DSCR10, DUSP13B, DYDC2, DYSF, E2F5, EFHB, EFHD1, EFNA3, EFNA4, EFNB1, EGFR, EGLN1, EIF2A, EIF3D, EIF3I, EIF3M, EIF4E2, EIF4EBP3, EIF4G2, EIF4H, ELAPOR2, ELF4, ELMO1, ELMOD3, ELSPBP1, EME2, EML2, EMP3, EMSY, EN1, ENO3, EPHA2, EPHA8, EPHB3, EPHX1, EPHX3, EPYC, ERBIN, ERG28, ERMP1, ERN1, ERO1B, ESD, ESPL1, ETFA, ETFB, ETFDH, ETNK2, EVA1B, EWSR1, EXOSC1, EXOSC7, EXT1, EYS, FA2H, FAAH, FAM114A2, FAM120A, FAM124A, FAM131C, FAM153A, FAM167A, FAM174A, FAM180A, FAM219A, FAM222A, FAM234B, FAM53C, SACK1F, FAM89A, FASN, FBXL19, FBXL9P, FBXO11, FBXO2, FBXO33, FBXO34, FCF1, FCN3, FCRL6, FDXR, FERD3L, FERRY3, FGF6, FGGY, FGL1, FHIP1B, FHL1, FIBCD1, FIGNL1, FIGNL2, FIP1L1, FITM1, FKBP10, FKBP1A, FKBP8, FLI1, FLNA, FLOT1, FLVCR1 (PMID 22378314)
- FOLR1, FOSL2, FOXD4L4, FOXE1, FOXG1, FOXN3, FOXO4, FSTL1, FSTL5, FTL, FUNDC2, FZD5, FZD8, GABARAPL1, GABRA4, GADD45A, GALNT6, GALT, GANAB, GAP43, GARIN5A, GATAD2B, GCHFR, GCNT4, GDF15, GDF6, GDPD4, GFPT2, GGNBP2, GIMAP2, GIT1, GIT2, GJC2, GLIS1, GLP1R, GLT1D1, GLUD1, GMPS, GNAI2, GNAO1, GNAT1, GNB2, GNB3, GNG13, GNG4, GNG5, GNRH1, GOLGA2P10, GOT2, GP1BA, GPBP1L1, GPC2, GPC3, GPC5, GPC6, GPI, GPR146, GPR27, GPRIN3, GRINA, GRK1, GRM4, GSK3B, GSN, GSR, GSTM2, GSTM4, GUCA2A, H1-10, H1-2, H2AC16, H2AC4, H2AZ1, H2BC21, H3-7, HAAO, HACD1, HACE1, HAP1, HAUS4, HCFC1R1, HCN3, HCRT, HDHD3, HEBP1, HECTD3, HERC5, HES4, HEXB, HEY1, HGD, HILPDA, HIP1, HIPK3, HLA-DMA, HM13, HMG20A, HMGCL, HMGN2, HNRNPDL, HNRNPL, HNRNPM, HNRNPR, HNRNPUL1, HOXA6, HOXB9, HOXC13, HPDL, HS3ST6, HSCB, HSD17B4, HSD17B8, HSP90AB1, HSPD1, HTR3A, HTRA2, HUS1, HUWE1, IER5, IER5L, IFI30, IFI6, IFITM1, IFITM2, IFRD2, IFT52, IGDCC3, IGFBP2, IGFBP4, IGFBP5, IGFL3, IGHMBP2, IKZF3, IL16, IL17C, IL1RAPL1, IL27RA, IL9, ILDR2, INCENP, INPP4B, INPPL1, INS, INSM1, INTS4, INTS6L, IP6K3, IPCEF1, IPO8, IQSEC2 (PMID 22378314)
- IRF2, IRF2BP2, IRX1, IRX6, ISYNA1, ITFG1, ITGA10, ITGA2B, ITGB3, ITM2C, ITPR1, ITPR3, IWS1, JADE1, JAGN1, JAM2, JDP2, JPH1, JPH2, JTB, JUND, JUP, KANK2, KANK4, KARS1, KCNA4, KCNC4, KCNE5, KCNH2, KCNH3, KCNJ10, KCNJ16, KCNJ4, KCNK3, KCNT1, KCNV2, KCTD13, KCTD8, KDELR2, KHNYN, KIAA1958, KIF5A, KIRREL3, KLF10, KLF6, KLF9, KLHL25, KLHL26, KLHL28, KPNA4, KREMEN2, KRT17, KRT3, KRT31, KRT38, KRT71, KRT72, KRT73, KRTAP10-11, KRTAP13-4, KRTAP5-1, KRTAP5-9, KRTAP6-1, L1CAM, L2HGDH, LACTB, LAIR1, LAMP2, LAMP5, LAPTM4A, LCE3B, LEF1, LELP1, LEMD3, LENG8, LFNG, LGALS1, LHFPL4, LHX6, LILRB4, LINC00268, LINC00479, LINC00965, LINC01554, LINC01600, LIPT1, LITAF, LMAN1, LMBRD1, LMCD1, LMNA, LMOD1, LOXL3, LPCAT4, LRCH4, LRG1, LRP10, LRP2BP, LRRC71, LSM12, LTF, LUM, LY6E, LYPD3, LZTS2, LZTS3, MACO1, MAG, MAGEA12, MAN2A1, MAN2C1, MAOA, MAP1A, MAP2K7, MAPK1, MAPK15, MAPK4, MAPK8, MAPKAP1, MARVELD1, MATN3, MAX, MBD3L1, MBTPS2, MCEE, MCL1, MCU, MDH1, MDH2, MDK, ME2, MEA1, MECOM, MED12, MED7, MEF2B, MEGF10, METTL5, MFAP4, MGAT2, MGAT4B, MID1IP1, MIR7-3HG, MKNK2, MLLT1, MLLT3, MLXIP, MNT, MOS, MOSPD1 (PMID 22378314)
- MOSPD3, MPHOSPH10, MPLKIP, MPZL1, MRAP2, MRGPRD, MRPL12, MRPL19, MRPL2, MRPL39, MRPL43, MRPS22, MRPS24, MRPS30, MRPS31, MRPS5, MSI2, MSRA, MT1A, MT2A, MTA1, MTA3, MTFR1, MTHFD1, MTMR3, MTRF1, MUCL3, MUSTN1, MVP, MYEF2, MYLIP, MYLK2, MYO9A, NAA30, NAF1, NAPG, ASPNAT, NBL1, NCALD, NUCLEOLIN, NCMAP, NDRG1, NDUFA12, NDUFAF1, NDUFAF2, NDUFB9, NEFL, NEK2, NEO1, NEUROG3, NFAM1, NFIX, NFKBIA, NHLH1, NHSL3, NID1, NIT1, NIT2, NMU, NODAL, NOL10, NOLC1, NOVA2, NPBWR1, NPC2, NPEPPS, NPSR1, NPTX2, NR2F2, NRBP1, NRIP1, NRIP3, NT5DC2, NTNG2, NTPCR, NTRK3, NUDT15, NUDT17, NUDT8, NUP153, NUP88, OAF, OAZ2, ODAD1, ODF2, OGDHL, OGFR, OLFML3, OPN3, OR13C8, OR14I1, OR1L8, OR1M1, OR1N1, OR1N2, OR2A14, OR2A42, OR2A5, OR2B2, OR2D3, OR2T35, OR4C13, OR4D6, OR52D1, OR52H1, OR52N2, OR52W1, OR56B1, OR9A4, ORAI3, ORC2, OSBPL3, OSBPL5, OSTCP1, OTUD7B, OVCA2, OVOL1, OXA1L, P2RX6, P3H1, P4HA2, PABPC3, PABPN1, PACRG, PACS2, PADI1, PALD1, PAQR5, PARVB, PAX7, PBX1, PCCB, PCDHGB6, PCGF1, PCGF3, PCIF1, PCK2, PCNX1, PCSK7, PDCD5, PDE6C, PDGFRB, PDIA5, PDIA6, PDK2, PDK3, PDLIM1, PDLIM7, PEA15, PEDS1-UBE2V1 (PMID 22378314)
- PFDN2, PFN1, PGAM1, PGAM5, PHC1, PHETA2, PHF1, PHF10, PHF13, PHF20, PHKA1, PIANP, PIAS3, PIAS4, PIEZO1, PIGB, PIK3CD, PIM1, PIP4K2A, PKM, PKP4, PLA2G4B, PLA2G4E, PLCD1, PLD2, PLEKHH2, PLK1, PLPPR2, PLRG1, PLS3, PLTP, PLXNA1, PLXNA3, PMP22, PMS2P5, PNKD, PNPLA2, PNPLA7, PODNL1, POFUT2, POLA1, POLG, POLR1D, POLRMT, POM121L12, POR, POU5F2, PPBP, PPDPF, PPFIA3, PPFIA4, PPIC, PPIE, PPIL2, PPM1G, PPM1L, PPP1R13L, PPP1R14A, PPP1R3C, PPP1R42, PPP2CB, PPP2R1A, PPP2R2A, PPP2R5A, PPP2R5C, PPP3CB, PPP3R1, PRAF2, PRDX4, PRELID3A, PRPF3, PRPH, PRR14L, PRR7, PRRC2A, PRRC2C, PRSS36, PRSS45P, PSENEN, PSMA7, PSMB5, PSMC4, PSMC6, PSMD11, PSORS1C1, PSPH, PSTPIP1, PTBP2, PTCHD1, PTGS1, PTK7, PTMS, PTPN23, PTPN9, PTPRA, PTPRN, PTTG1, PURB, PUS10, PUS3, PXDC1, PYGL, QKI, RAB25, RAB26, RAB29, RAB31, RAB3A, RAB3B, RAB3IL1, RAB42, RAB44, RAB6B, RAB8B, RABAC1, RAD17, RAD21, RALGAPB, RAPGEFL1, RASIP1, RASSF1, RBM18, RBM33, RBMX2, RBPMS2, RCAN3, RCN3, RCOR2, RDH8, REEP4, REEP6, RELB, REXO1, RFX3, RGMA, RGS14, RGS9, RHBDF1, RHBDF2, RHOC, RIPOR3, RNASE1, RNASEH2C, RNF138, RNF180, RNF19B, RNF214, RNF26, RNF39, RNF44 (PMID 22378314)
- ROM1, RPL6, RPLP0, RPS16, RPS17, RPS29, RPS6KA3, RPS6KB2, RPS9, RRAGD, RRAS, RSBN1, RSPRY1, RUVBL2, RXFP3, RYR1, S100A16, S100A4, S100A6, SALL2, SAMD15, SAT1, SCAF1, SCAMP2, SCFD2, SCGB1A1, SCP2, SCRG1, SCRN1, SDHA, SDHB, SEC14L1, SELENOW, SELPLG, SEMA6A, SEMA6B, SERINC2, SERPINA10, SERPINH1, SERPINI1, SERTAD1, SETD1A, SEZ6L, SF3A2, SFRP1, SFTPA2, SGMS1, SGSM3, SH3BGRL3, SHB, SHISA4, SHISA5, SIPA1L3, SIT1, SIX3, SKI, SLC14A2, SLC16A3, SLC16A8, SLC17A5, SLC19A2, SLC22A8, SLC24A4, SLC25A1, SLC25A22, SLC25A23, SLC25A3, SLC25A31, SLC25A37, SLC25A39, SLC25A40, SLC25A42, SLC25A45, SLC25A47, SLC25A5, SLC25A52, SLC26A2, SLC27A6, SLC28A1, SLC29A1, SLC29A4, SLC30A3, SLC39A7, SLC44A1, SLC45A3, SLC4A1AP, SLC50A1, SLC52A3, SLC5A2, SLC66A3, SLC7A10, SLC7A14, SLC8A2, SLITRK1, SLMAP, SMAD7, SMCP, SMIM3, SMOX, SMS, SMYD5, SNAPC2, SNHG11, SNRNP70, SNRPB, SNTA1, SNW1, SNX2, SNX27, SNX6, SON, SOS1, SOX12, SOX30, SOX8, SOX9, SP6, SPACA4, SPATA20, SPCS2, SPG21, SPOCK2, SPRR1A, SPRYD4, SPSB2, SPTBN1, SREBF2, SRSF5, SSBP2, SSTR2, STAG3, STAT6, STK16, STK17A, STK32B, STN1, STOML1, STRBP, STRN, STT3A, STT3B, STX16, STX5, SUDS3, SUPT5H, SYBU, SYNGAP1, SYNGR1, SYNGR3, SYP (PMID 22378314)
- SYT8, SZT2, TAAR2, TAF10, TAFAZZIN, TAGLN2, TASOR, TBC1D19, TBC1D23, TBX10, TBXAS1, TECPR2, TECR, TEDDM1, TEF, TESMIN, TET1, TEX10, TEX19, TEX264, TEX44, TFAP4, TGIF1, TGM6, THOC2, THRA, TIE1, TIGIT, TIMM10B, TINCR, TINF2, TKT, TLCD1, TM7SF3, TM9SF1, TMC6, TMED9, TMEM130, TMEM132E, TMEM176A, TMEM185A, TMEM186, TMEM203, TMEM207, TMEM217, TMEM219, TMEM255B, TMEM256, TMEM258, TMEM259, TMEM38B, TMEM39A, TMEM39B, TMEM54, TMEM59L, TMEM61, TMEM86B, TMEM8B, TMEM9, TMF1, TNFAIP2, TNFRSF6B, CNOT12, TNPO2, TNRC6A, TNS1, TNS4, TOB1, TOMM70, TP53BP1, TP53TG1, TPM4, TPRA1, TPSG1, TRAP1, TRAPPC3, TRIM3, TRIM41, TRIM43, TRIM46, TRIM58, TRIM73, TRIP10, TRIP4, TRPC5, TRPM4, TSC22D1, TSHZ1, TSPAN1, TSPAN10, TSPAN7, TSPYL6, TTC39C, TUBA3D, TUBB4A, TUBG2, TULP2, TUT4, TWF1, TXLNG, TXNIP, TYRO3, TYRP1, U2AF1L4, UBE2E2, UBE2M, UBE2NL, UBE2W, UBFD1, UBR2, UBR4, UBTD1, UBXN1, UCK2, UCP2, UMODL1-AS1, UNC5A, UNC5B, UPK1B, UQCC2, USH1G, USP19, USP2, USP21, USP51, UTS2R, UXS1, VAMP1, VASP, VAT1, VAV1, VEGFA, VIM, VN1R5, VPREB3, VPS26B, VPS53, VSIG10, VSIG2, VSX2, VTI1A, VWA7, WAPL, WAS, WASF2, WASHC5, WDR33, WDR83, WIPI1, WLS (PMID 22378314)
- WSB1, WWP2, XAB2, XBP1, XCR1, XPA, XPNPEP2, YIF1A, YJU2, YPEL2, YPEL5, YWHAE, ZBTB20, ZBTB22, ZBTB7A, ZC3H18, ZCCHC24, ZDHHC19, ZDHHC24, ZFAND5, ZFC3H1, ZFP41, ZFPL1, ZFPM1, ZMAT3, ZMAT4, ZMAT5, ZNF137P, ZNF148, ZNF180, ZNF207, ZNF219, ZNF226, ZNF230, NOAZFP, ZNF385A, ZNF385C, ZNF417, ZNF423, ZNF467, ZNF470, ZNF503, ZNF541, ZNF557, ZNF583, ZNF619, ZNF638, ZNF654, ZNF705A, ZNF766, ZNF768, ZNRD2, ZSWIM4, ZYX (PMID 22378314)
- ANGPT4, BDNF, BMP8A, BUB1B, CCT3, DLL1, DVL3, ESR2, FAT1, IL10, INHBB, INSL3, ITGB1, LAMB3, MAP3K12, MYB, OIT3, PIK3C2A, PLIN2, PRKCA, PRTN3, PTPN2, RAD50, RHOD, SDC4, SEMA3A, SEMA4D, SEMA5B, SERPINA1E, SERPINE1, TNFSF8, WNT3 (PMID 18585445)
- AVPI1, CGA, CGB3, COXFA4L3, CYP11A1, DIO2, FSTL3, HSD11B2, INHA, INSL4, LHB, NR4A1, NR4A3, PDE4D, PSG8, SGK1, STAR (PMID 18461179)
- CCN2, FOS, PRH2, TFF1 (PMID 25616260)
- CCNE1, GRIA1, NCAM1, POU5F1 (PMID 34146662)
- CYP1A2, CYP2A6, CYP2B6, CYP3A4 (PMID 22310298)
- ANP32A, HSPB1, PKLR (PMID 25275270)
- CASP3, CASP9 (PMID 21333729)
- CDKN1A (PMID 24211529)
- CYP19A1 (PMID 10746939)
- MIR126 (PMID 27046698)
- NR5A1 (PMID 17520059)
- SOD2 (PMID 27114639)

The compound results in decreased expression of mRNA:
- AARS2, AASDH, ABCB10, ABCB6, ABCC8, ABCD3, ABCE1, ABCF1, ABHD12, ABR, ACAA2, ACAD10, ACAD9, ACAT1, ACCS, ACO2, ACOT11, ACOT7, ACOT8, ADAMTS1, ADAMTS19, ADAR, ADGRB3, ADGRV1, ADH5, ADI1, ADO, AFG3L1P, AGAP4, AGGF1, AGPAT4-IT1, AHCTF1, AHI1, AHR, AIFM1, AIG1, AIMP2, AK1, AK9, AKT1S1, ALDH16A1, ALDH4A1, ALDH5A1, ALK, ALKBH3, ALPP, ALS2, ANGPTL2, ANKFY1, ANKRD12, ANKRD13A, ANKRD20A11P, ANKRD26, ANKS3, ANTXR1, AP1B1, AP4E1, AP5M1, APBA2, ARB2A, ARG2, ARID2, ARMC7, ARRDC1-AS1, ARSJ, ASAP2, ASCC2, ASCL1, ASPM, ASXL2, ATF4, ATG12, ATP5F1A, ATP5F1B, ATP5F1E, ATP5MC1, ATP5MF, ATP5PD, ATP5PF, ATP5PO, MT-ATP6, ATP6V0A2, ATP6V0E2-AS1, ATP6V1E2, ATP6V1G1, ATP7A, MT-ATP8, ATPAF1, ATRNL1, AUNIP, AURKAIP1, AUTS2, B3GALT6, B4GALT7, BANF1, BAZ1A, BAZ1B, BBS1, BBS4, BCAT1, BCDIN3D, BCKDK, BCL2L13, BCL2L2, BCLAF1, BEND5, BICD1, BICRAL, BID, BIRC5, BIRC6, BLM, BMAL1, BNIP2, BNIP3, BOLA1, BOP1, BPHL, BPNT1, BRCA1, BRICD5, BRK1, BRPF3, BRSK2, BTBD6, BUD23, C11orf24, C12orf43, C14orf132, C19orf12, C19orf48P, C1orf53, C1QBP, C2CD5, C2orf42, C5orf34, C6orf89, C7orf25, C9orf78, CAMK1, CAMSAP1, CAMSAP2, CARD9, CASP3, CASP8AP2, CASP9, CASTOR3P, CBR1, CBX6, CCDC102A (PMID 22378314)
- CCDC106, CCDC14, CCDC171, CCDC66, CCDC92, CCND1, CCND3, CCNQ, CCT3, CCT5, CD2BP2, CD83, CDC25A, CDC42BPA, CDC42EP3, CDC45, CDIP1, CDK2AP1, CDK4, CDK5, CDK6, CDKL3, CDS2, CDT1, CENATAC, CENPF, CENPL, CENPM, CENPO, CENPS, CEP162, CEP41, CEP43, CEP44, CEP70, CERK, CERS5, CETN2, CGRRF1, CHAF1B, CHAMP1, CHCHD2, CHCHD3, CHD1L, CHD6, CHEK1, CHGA, CHKB, CHMP4A, CHMP6, CHST12, CHUK, CIAO3, CILK1, CISD1, CKMT1B, CLBA1, CLCN7, CLDN15, CLEC16A, CLHC1, CLP1, IFT38, CNDP2, CNPY2, COA4, COA5, COA6, COA7, COBLL1, COG2, COMMD2, COMMD9, COP1, COPA, COPS3, COQ3, MT-CO1, COX11, MT-CO2, COX20, MT-CO3, COX4I1, COX5A, COX5B, COX6C, COX7A2, COX7B, COXFA4, CPSF3, CPT1C, CPT2, CREB3L4, CRELD2, CRIPT, CROT, CSMD2, CSNK1G1, CSRP2, CTDSPL2, CTPS1, CTPS2, CTSA, CTTNBP2NL, CUEDC1, CUL1, CUX2, CWC25, CWF19L1, CYB561D2, CYB5B, CYBC1, CYCS, CYFIP2, CYP4V2, MT-CYB, CZIB, DACH1, DAGLA, DARS2, DBH, DBN1, DBNL, DBT, DCAF12, DCLRE1C, DCP2, DCUN1D1, DCUN1D3, DDA1, DDC, DDIAS, DDX1, DDX18, DDX19A, DDX19B, DDX27, DDX28, DDX39A, DDX3X, DDX46, DDX49, DDX5, DDX51, DDX55, DECR1, DEF8, DEGS1, DEK, DELE1 (PMID 22378314)
- DENND2A, DENND5B, DENR, DERL2, DFFB, DGCR2, DHCR24, DHRS13, DHRS4, DHRS7B, DHX16, DHX34, DHX9, DIAPH2, DIXDC1, DKK1, DKK2, DLD, DMAP1, DNAAF10, DNAJA3, DNAJC15, DNAJC19, DNAJC28, DNAJC30, DNAJC9, DNM1P46, DNMT1, DNTTIP1, DOCK1, DOCK11, DPCD, DPH2, DPP9, DPYSL2, DPYSL4, DRAM2, DSCC1, DTL, DUS2, DUS4L, DUSP11, DUSP6, DUT, DUXAP10, DYNC2I2, DYNLL1, E2F1, E2F2, E2F8, E4F1, EBF1, EBNA1BP2, ECE2, ECHS1, ECI1, EDEM1, EEF1AKMT1, EEPD1, EFNB2, EHD1, EID2, EIF5, ELAVL1, ELAVL4, ELOVL2, EMC1, EMC6, EMC8, EMC9, ENDOG, ENKD1, ENOPH1, ENPP2, EPAS1, EPC1, ERCC6L, ERLIN2, ESS2, ETFRF1, ETHE1, ETS2, EXO1, EXO5, EXOC5, EXOC7, EXOSC2, EXOSC3, EXOSC4, EXOSC6, FAAP100, FAAP20, FADD, FAF2, FAM107B, FAM110B, FAM120AOS, FAM135A, FAM163A, FAM221A, FAM32A, FANCG, FANCL, FARS2, FASTKD1, FASTKD5, FBXO27, FBXO28, FBXO8, FECH, FEM1A, FEN1, FH, FHDC1, FIBP, FIS1, FJX1, FKRP, FLAD1, FNTB, FOXO3, FOXRED1, FRAT1, FRMD8, FTSJ1, G2E3, G3BP1, GABARAP, GABRB3, GALK2, GAPVD1, GAR1, GARNL3, GATB, GATD1, GATD3, GCC1, GCDH, GEMIN4, GFM1, GFM2, GFOD2, GFRA2, GFUS, GID8, GINS2, GLMP, GLRX5, GLYR1, GMFB (PMID 22378314)
- GNA11, GNAZ, GNL3L, GOLIM4, GPAM, GPANK1, GPATCH1, GPATCH2, GPATCH3, GPATCH4, GPHN, GPKOW, GPT2, GRAMD4, GRM8, GRPEL1, GRPEL2, GRSF1, GSKIP, GTF2B, GTF2F2, GTF2H4, GTF3C2, GTPBP8, GUCY1A1, GUF1, GULP1, H4C3, HACD4, HADH, HADHA, HAPLN4, HAUS8, HCCS, HCFC1, HEATR3, HERC2, HEXD, HIC2, HIF1AN, HINT2, HIP1R, HIPK2, HIRIP3, HNRNPA0, HNRNPD, HOXD9, HPRT1, HPS6, HRAS, HSD17B10, HSPA14, HSPA1B, HSPA1L, HSPA4, HSPA5, HSPA8, HSPA9, HSPBAP1, HSPBP1, HSPE1, HSPH1, ICA1, IDE, IFT172, IFT43, IFT46, IFT56, IFT70A, IFT88, IGF2R, IKBIP, IKZF4, IL18, IMMP1L, IMMT, IMP3, ING4, INIP, INO80, INSM2, INTS14, INTS9, IP6K1, IPO11, IPO4, IPO5, IPO9, IPPK, IQCC, IQCK, IRAK1, ISCU, ITGB1BP1, ITPA, ITPK1, IVNS1ABP, JMJD1C, JMJD4, JMJD8, JPT1, JUN, KAT2B, KBTBD6, KBTBD8, KCNB1, KCTD10, KCTD15, KDM4C, KDM5A, KEAP1, KHDRBS1, KIAA0586, KIAA0753, KIAA1549L, KIF1B, KIF7, KLHL3, KLHL42, KNTC1, KRIT1, KTN1, LAP3, LARS2, LCMT2, LEPROTL1, LETM1, LHFPL2, LIAS, LIMA1, LIN9, LINC02210, LINGO2, LLPH, LMNB2, LPAR1, LPCAT1, LPXN, LRP5, LRPPRC, LRRC14, LRRC23, LRRC45, LRRC47, LRRN3, LRTOMT, LSM7, LTO1, LTV1, LYRM1 (PMID 22378314)
- LYRM2, LZIC, MACIR, MADD, MAEA, MAGEA3, MAIP1, MANEA, MANEAL, MANF, MAP3K10, MAP3K6, MARCHF5, MARCKSL1, MARK1, MARS1, MARS2, MAU2, MBNL1, MC1R, MCCC1, MCM10, MCM3AP, MCM5, MCOLN1, MDN1, MDP1, MED1, MED19, MED26, MED27, MED29, MED4, MEF2D, MEPCE, METTL1, METTL13, METTL15, METTL2A, METTL6, MEX3D, MFAP1, MFSD1, MIF4GD, MINDY3, MIS12, MLH1, MLLT6, MMAB, MOB3C, MOK, MORC2, MOSMO, MPDU1, MPHOSPH6, MPND, MRM2, MRM3, MRPL1, MRPL11, MRPL13, MRPL15, MRPL18, MRPL20, MRPL23, MRPL28, MRPL3, MRPL32, MRPL34, MRPL35, MRPL36, MRPL40, MRPL41, MRPL42, MRPL45, MRPL49, MRPL9, MRPS10, MRPS11, MRPS14, MRPS16, MRPS17, MRPS18A, MRPS18B, MRPS21, MRPS23, MRPS26, MRPS28, MRPS33, MRPS35, MRPS6, MRPS7, MRRF, MRTO4, MSANTD4, MSRB1, MST1, MTA2, MTCH2, MTFMT, MTHFD2, MTHFD2L, MTMR7, MTMR9, MTRFR, MTURN, MUC20, MYB, MYBBP1A, MYC, MYH10, MYL5, MYT1L, N4BP2L2, NAA15, NADK, NADSYN1, NAGPA, NAXE, NBPF3, NCAM2, NCAPH2, NCBP3, NCLN, NCOA5, NCOA6, MT-ND1, MT-ND2, MT-ND3, MT-ND4, MT-ND4L, MT-ND5, MT-ND6, NDUFA11, NDUFA13, NDUFA6, NDUFA8, NDUFAB1, NDUFAF6, NDUFB1, NDUFB10, NDUFB11, NDUFB2, NDUFB5, NDUFB7, NDUFB8, NDUFS2, NDUFS3, NDUFS5, NDUFS6 (PMID 22378314)
- NEDD8, NEFH, NETO2, NFKB1, NICN1, NIF3L1, NIFK, NIN, NIP7, NIPA1, NIPA2, NKRF, NME1, NME4, NME7, NMRAL1, NOL11, NOL12, NOL6, NOP16, NOP56, NOP58, NOTCH4, NPDC1, NPL, NPPA, NR1H3, NR2F1, NSL1, NSMAF, NSMCE4A, NSUN2, NSUN6, NT5C2, NTRK2, NUDT5, NUP35, NUP42, NUP54, NUP62, NXT1, OIP5, OLFM3, ORC6, ORMDL3, OSBPL2, OSCP1, OSGEP, OXCT1, OXCT2, OXR1, P2RY11, PABIR1, PAFAH1B1, PAFAH1B3, PAFAH2, PAIP1, PAK1IP1, PAM16, PAQR6, PARD6A, PARN, PBK, PBLD, PBRM1, PCDHB3, PCDHB4, PCF11, PCMT1, PCMTD1, PCNA, PCOLCE2, PCYT2, PDCD11, PDCD6IP, PDCL3, PDE12, PDHA1, PDHX, PDIK1L, PDP1, PDSS1, PDSS2, PDZRN3, PES1, PEX1, PEX11A, PFAS, PFDN5, PGBD1, PGM2, PGM2L1, PHACTR2, PHACTR3, PHACTR4, PHAX, PHB1, PHF14, PHF23, PHKG2, PHLPP2, PHOX2A, PI4K2B, PIGC, PIGM, PIGQ, PIGW, PIK3R1, PIK3R4, PILRB, PINX1, PIP5K1C, PITPNB, PLCD4, PLCL2, PLEKHA6, PLEKHA8P1, PLEKHG4, PLEKHO1, PLP2, PLPP6, PLPPR5, PLXNB1, PMEPA1, PMF1, PMPCB, PNMA1, POGLUT1, POGZ, POLA2, POLDIP2, POLE, POLE2, POLE3, POLG2, POLQ, POLR1B, POLR1C, POLR2B, POLR2J, POLR3B, POLR3C, POLR3K, POM121, POM121L8P, POMGNT1, POP1, POPDC3, PPARGC1A, PPFIA1 (PMID 22378314)
- PPOX, PPP1R10, PPP1R12C, PPP1R13B, PPP1R16B, PPP1R8, PPP2CA, PPP2R5E, PPP4C, PPP4R1, PPP4R3B, PRDM4, PRDX1, PRELID1, PRICKLE1, PRKCH, PRKDC, PRMT6, PRMT7, PRNP, PROX1, PRPF19, PRR3, PRSS2, PRXL2B, PSEN1, PSMA2, PSMA5, PSMC3, PSMC5, PSMD9, PSME3, PSME3IP1, PSMG3, PTPN11, PTPRR, PTRH2, PTRHD1, PUS1, PUS7, PUS7L, PVR, PWWP3A, R3HDM2, RAB11A, RAB11FIP3, RAB22A, RAB32, RABEP1, RABL3, RAD51D, RAD54L2, RAF1, RALBP1, RAMAC, RAMP1, RAN, RANBP1, RANBP3, RANBP6, RARB, RAX2, RB1CC1, RBBP9, RBM12, RBM12B, RBM14, RBM23, RBM45, RCC2, RCL1, RECK, RELCH, RER1, RFC2, RFC3, RFC4, RFWD3, RFX7, RFXAP, RGL1, RHBDD3, RHOU, RIMBP2, RIMS2, RIOX1, RLIG1, RMND1, RND3, RNF115, RNF126, RNF207, RNF216, RNF32-DT, RNF38, RNF4, RNFT1, RNGTT, RPA2, RPAP1, RPAP2, RPL14, RPL29, RPL32, RPL34, RPS27A, RPS6KA2, RPS6KB1, RRP15, RRP36, RRP9, RRS1, RTL6, RUNDC1, RWDD4, RYK, SAP30BP, SARM1, SARS2, SATB1, SCAF4, SCHIP1, SCN2A, SCO1, SCO2, SCRIB, SDHAF2, SDHC, SDHD, SEC23B, SEC62, SECISBP2, SENP6, SEPHS2, SEPTIN3, SERBP1, SERP2, SERPINF1, SERTAD4, SETBP1, SETD6, SETMAR, SETX, SF3A1, SF3A3, SF3B3, SF3B4, SFMBT2, SFT2D3, SFXN2 (PMID 22378314)
- SFXN4, SGIP1, SGSH, SH3BP4, SH3GL1, SHC3, SHPRH, SHQ1, SIPA1L1, SIRPA, SIRT5, SIRT7, SKA3, SKIC8, SLC19A1, SLC25A10, SLC25A11, SLC25A12, SLC25A13, SLC25A14, SLC25A19, SLC25A24, SLC25A26, SLC25A38, SLC25A4, SLC25A44, SLC25A51, SLC2A1, SLC2A6, SLC35B1, SLC35F6, SLC36A1, SLC38A1, SLC38A10, SLC38A9, SLC43A2, SLC5A8, SLC61A1, SLC7A5, SLC7A6, SLC9B2, SLIT2, SLX4, SMARCA4, SMARCAD1, SMDT1, SMG5, SMIM8, SMUG1, SNAP25, SNAPC3, SNAPC4, SNF8, SNIP1, SNN, SNRNP25, SNRPD3, SNX16, SNX19, SNX4, SOD1, SOX4, SPATA2, SPC25, SPDL1, SPG7, SPHK2, SPRED2, SPRTN, SPRY2, SRP14, SRP9, SRRD, SRRM4, SRSF3, SRSF6, SRSF7, SS18L1, SSBP1, SSH2, ST13, ST3GAL6, ST6GAL1, STAG3L3, STEEP1, STIM2, STMN3, STX12, SUB1, SUCLA2, SUCLG2, SUGP1, SUPV3L1, SUSD1, SUZ12, SYF2, SYNCRIP, SYNJ2BP, SYT4, TAF1B, TAF1C, TAF6L, TAPT1-AS1, TARBP2, TAS2R10, TATDN2, TBCE, TBCK, TCHP, TCTN1, TDP1, TDRD7, TEDC1, TEDC2, TENT4A, TERF1, TEX261, TFAM, TFAP2B, TFDP1, TFRC, TGFBRAP1, THAP10, THAP11, THAP12, THAP7, THBS4, ALYREF, THOC5, THOC7, TIGD2, TIGD5, TIGD7, TIMM10, TIMM17B, TIMM21, TIMM22, TIMM23, TIMMDC1, TLE1, TLE4, TLK2, TLX2, TMCO1, TMEM108, TMEM11, TMEM115, TMEM121, TMEM126B, TMEM131L (PMID 22378314)
- TMEM14B, TMEM158, TMEM165, TMEM175, TMEM208, TMEM216, TMEM230, TMEM268, TMEM50A, TMEM51, TMEM62, TMEM97, TMTC2, TMTC4, TNFAIP6, TNS3, TOMM20, TOMM22, TOMM40, TOMM7, TOP3A, TOR1A, TOR1B, TOX, TP53I3, TPD52L2, TPP2, TPRG1L, TPST1, TRAF2, TRAK2, TRAPPC13, TRIB1, TRIB2, TRIB3, TRIL, TRIM13, TRIM36, TRIP11, TRIP13, TRIT1, TRMO, TRMT1, TRMT112, TRMU, TRPC1, TRUB2, TSC1, TSEN15, TSEN2, TSFM, TSHZ3, TSPAN18, TSPAN6, TSPYL5, TSR3, TSSC4, TST, TTC23, TTF2, TTPAL, TUBA1A, TUBGCP6, TUSC1, TUT7, TWNK, TXNDC17, TYMS, TYW2, TYW3, U2AF1, UBAC2, UBAP2, UBE2F, UBE2G1, UBE2G2, UBE2J1, UBE2K, UBE2N, UBE2O, UBE2Q1, UBE3A, UBE3C, UBLCP1, UFD1, UGGT1, UGGT2, UHRF1, UNG, UPRT, UQCR11, UQCRB, UQCRC1, UQCRH, UQCRQ, URB2, URM1, UROD, UROS, USF1, USP37, USP38, USP48, USP9X, UTP14C, VASH2, VCP, VDAC2, VDAC3, VEZF1, VHL, VIP, VMA12, VMA21, VPS25, VPS35, VPS41, VPS4B, VPS9D1, VRK1, VTA1, WARS1, WDHD1, WDR18, WDR44, WDR45, WDR46, WDR55, WDR7, WDR73, WEE1, WRAP53, WRN, XPO4, XPO5, XRCC3, XRCC5, YAE1, YARS2, YDJC, YTHDF1, YWHAB, YWHAQ, ZBED1, ZBED3, ZBED4, ZBED5, ZBTB24, ZBTB3, ZBTB40 (PMID 22378314)
- ZBTB45, ZBTB9, ZC3H10, ZC3H8, ZC3HAV1L, ZC3HC1, ZC4H2, ZCRB1, ZCWPW1, ZDHHC16, ZDHHC3, ZDHHC5, ZFHX4, ZFP3, ZFP82, ZFP90, ZFYVE1, ZIK1, ZKSCAN4, ZMIZ1, ZMPSTE24, ZMYM4, ZMYM5, ZNF112, ZNF142, ZNF143, ZNF160, ZNF17, ZNF175, ZNF195, ZNF2, ZNF200, ZNF232, ZNF239, ZNF250, ZNF256, ZNF271P, ZNF28, ZNF285, ZNF30, ZNF319, ZNF32, ZNF331, ZNF337, ZNF346, ZNF35, ZNF394, ZNF407-AS1, ZNF415, ZNF416, ZNF426, ZNF45, ZNF462, ZNF473, ZNF510, ZNF511, ZNF532, ZNF559, ZNF562, ZNF573, ZNF605, ZNF606, ZNF614, ZNF625, ZNF644, ZNF646, ZNF664, ZNF688, ZNF689, ZNF691, ZNF706, ZNF721, ZNF763, ZNF770, ZNF773, ZNF777, ZNF789, ZNF800, ZNF816, ZNF839, ZNF84, ZSCAN16, ZSCAN26, ZSCAN31, ZXDC, ZZEF1 (PMID 22378314)
- APAF1, GFAP, MKI67, NR4A1, PAX6, TH, TUBB3 (PMID 34146662)
- NDUFB9, NRF1, PCK2, SDHA, SIRT1, UCP2 (PMID 27114639)
- MIR10B, MIR126, MIR3907, MIR455 (PMID 27046698)
- BAX, BCL2, TP53 (PMID 21333729)
- MIR146B, MIR18B, MIR653 (PMID 36498866)
- PFN1, TAGLN2 (PMID 25275270)
- CDKN1A (PMID 34435054)
- S100A4 (PMID 24211529)

The compound results in decreased expression of protein:
- PFN1, RACK1, RPLP2, STMN1, TAGLN2, TPM3 (PMID 25275270)
- BAX, BCL2, TP53 (PMID 21333729)
- IFNG, IL5, TNF (PMID 10883730)
- NOS2, NOS3, RXFP1 (PMID 27431321)
- CDKN1A (PMID 34435054)
- TUBB3 (PMID 34146662)

The compound results in increased expression of protein:
- CCNE1, MMP2, MMP9, VEGFA (PMID 34435054)
- ANP32A, HSPA4, PRDX1 (PMID 25275270)
- CCN2, FOS (PMID 25616260)
- MB (PMID 1916698)
- NR5A1 (PMID 17520059)

The compound results in increased activity of protein:
- CYP1A2, CYP2B6, CYP3A4 (PMID 22310298)
- CAT, GSR (PMID 21333729)
- CYP19A1 (PMID 10746939)
- NR5A2 (PMID 18461179)

The compound results in increased phosphorylation of protein:
- AKT1, MAPK1, MAPK3, NR5A1 (PMID 18461179)
- HSPB1 (PMID 25275270)

The compound binds to protein:
- ALB (PMID 11451446)
- ESR1 (PMID 14579009)
- NR5A1 (PMID 17520059)
- SERPINE1 (PMID 32278787)

The compound affects the expression of mRNA:
- MT-CO1, COX5B, SIRT3 (PMID 27114639)
- GPER1 (PMID 26955487)

The compound results in decreased activity of protein:
- CYP19A1 (PMID 17599374)
- CYP3A4 (PMID 20183062)
- PDE4A (PMID 21251949)

The compound results in decreased phosphorylation of protein:
- AKT1 (PMID 22378314)
- NME1 (PMID 25275270)

The compound metabolite results in increased activity of protein:
- CYP19A1 (PMID 11675267)

The compound metabolite results in increased expression of mRNA:
- CYP19A1 (PMID 11675267)

The compound affects the phosphorylation of protein:
- IRS1 (PMID 22378314)

The compound affects the activity of protein:
- PDE5A (PMID 21251949)

Interactions in context:
- [the compound co-treated with Arsenates] results in increased expression of ACE mRNA (PMID 18585445)
- [the compound co-treated with Arsenates] results in increased expression of ADCYAP1 mRNA (PMID 18585445)
- 2-(4-morpholinyl)-8-phenyl-4H-1-benzopyran-4-one inhibits the reaction [the compound results in decreased expression of and results in decreased phosphorylation of AKT1 protein] (PMID 27431321)
- the compound results in decreased expression of and results in decreased phosphorylation of AKT1 protein (PMID 27431321)
- U 0126 inhibits the reaction [the compound results in decreased expression of and results in decreased phosphorylation of AKT1 protein] (PMID 27431321)
- the compound inhibits the reaction [Tetradecanoylphorbol Acetate results in decreased expression of ALB mRNA] (PMID 24211529)
- the compound metabolite inhibits the reaction [Aldosterone results in increased expression of ALPL mRNA] (PMID 29149346)
- the compound inhibits the reaction [[FSHB protein co-treated with CGA protein] results in increased expression of AREG mRNA] (PMID 28859905)
- kolaviron inhibits the reaction [the compound results in decreased expression of BAX protein] (PMID 21333729)
- kolaviron promotes the reaction [the compound results in decreased expression of BAX mRNA] (PMID 21333729)
- kolaviron inhibits the reaction [the compound results in decreased expression of BCL2 mRNA] (PMID 21333729)
- kolaviron inhibits the reaction [the compound results in decreased expression of BCL2 protein] (PMID 21333729)
- [the compound co-treated with Arsenates] results in increased expression of BCL2L2 mRNA (PMID 18585445)
- [the compound co-treated with Arsenates] results in increased expression of BSG mRNA (PMID 18585445)
- [the compound co-treated with Arsenates] results in increased expression of BTG1 mRNA (PMID 18585445)
- [the compound co-treated with Arsenates] results in increased expression of CASP1 mRNA (PMID 18585445)
- kolaviron inhibits the reaction [the compound results in increased expression of CASP3 mRNA] (PMID 21333729)
- kolaviron inhibits the reaction [the compound results in increased expression of CASP9 mRNA] (PMID 21333729)
- kolaviron inhibits the reaction [the compound results in increased activity of CAT protein] (PMID 21333729)
- [the compound co-treated with Arsenates] results in increased expression of CCL7 mRNA (PMID 18585445)
- ESR1 protein promotes the reaction [the compound results in increased expression of CCN2 protein] (PMID 25616260)
- GPER1 protein promotes the reaction [the compound results in increased expression of CCN2 protein] (PMID 25616260)
- [the compound co-treated with Arsenates] results in increased expression of CCNB1 mRNA (PMID 18585445)
- [the compound co-treated with Arsenates] results in increased expression of CD28 mRNA (PMID 18585445)
- [the compound co-treated with Arsenates] results in increased expression of CDH6 mRNA (PMID 18585445)
- the compound promotes the reaction [Tetradecanoylphorbol Acetate results in increased expression of CDKN1A mRNA] (PMID 24211529)
- Tetradecanoylphorbol Acetate promotes the reaction [the compound results in increased expression of CDKN1A mRNA] (PMID 24211529)
- [the compound co-treated with Arsenates] results in increased expression of CDKN1B mRNA (PMID 18585445)
- [the compound co-treated with Arsenates] results in increased expression of CDKN1C mRNA (PMID 18585445)
- the compound inhibits the reaction [[FSHB protein co-treated with CGA protein] results in increased expression of EREG mRNA] (PMID 28859905)
- the compound inhibits the reaction [CGB3 protein results in increased abundance of Testosterone] (PMID 22461451)
- the compound inhibits the reaction [CGB3 protein results in increased chemical synthesis of Androgens] (PMID 19541795)
- the compound inhibits the reaction [CGB3 protein results in increased chemical synthesis of Progesterone] (PMID 19541795)
- the compound inhibits the reaction [CGB3 protein results in increased secretion of Cyclic AMP] (PMID 19541795)
- the compound promotes the reaction [CGB3 protein results in increased abundance of Cyclic AMP] (PMID 20667998)
- the compound promotes the reaction [CGB3 protein results in increased abundance of Progesterone] (PMID 19368227)
- the compound promotes the reaction [CGB3 protein results in increased abundance of Testosterone] (PMID 19368227)
- the compound promotes the reaction [CGB3 protein results in increased chemical synthesis of Androgens] (PMID 20667998)
- N-(2-(4-bromocinnamylamino)ethyl)-5-isoquinolinesulfonamide inhibits the reaction [the compound promotes the reaction [CGB3 protein results in increased abundance of Cyclic AMP]] (PMID 20667998)
- [the compound co-treated with Arsenates] results in increased expression of CNIH2 mRNA (PMID 18585445)
- [the compound co-treated with Arsenates] results in increased expression of CRIP1 mRNA (PMID 18585445)
- [the compound co-treated with Arsenates] results in increased expression of CSF3R mRNA (PMID 18585445)
- [the compound co-treated with Arsenates] results in increased expression of CSTB mRNA (PMID 18585445)
- [the compound co-treated with Arsenates] results in increased expression of CTNNA1 mRNA (PMID 18585445)
- [Glyphosate co-treated with 2,4-Dichlorophenoxyacetic Acid co-treated with mancozeb co-treated with the compound] results in increased expression of CXCL8 protein (PMID 37236337)

Compound: Atrazine (MeSH D001280)
